integrator complex subunit 6
KEGG ortholog K13143
Symbol: INTS6, DDX26

Functional classification:
  KEGG Orthology (KO) > Brite Hierarchies > Protein families: genetic information processing > Spliceosome
  Spliceosome > Other splicing related proteins > Proteins involved in snRNP biogenesis > Integrator complex

Genes in model organisms:
  Homo sapiens (human): INTS6
  Mus musculus (house mouse): Ints6
  Drosophila melanogaster (fruit fly): IntS6
  Caenorhabditis elegans (nematode): ints-6
  Rattus norvegicus (rat): Ints6
  Danio rerio (zebrafish): ints6l, ints6

References:
  Baillat D et al. Integrator, a multiprotein mediator of small nuclear RNA processing, associates with the C-terminal repeat of RNA polymerase II. Cell 123:265-76 (2005) doi:10.1016/j.cell.2005.08.019
